Equation: (6S)-5-formyl-5,6,7,8-tetrahydrofolate + L-glutamate = N-formyl-L-glutamate + (6S)-5,6,7,8-tetrahydrofolate + H(+)
Participants:
- (6S)-5-formyl-5,6,7,8-tetrahydrofolate [(6S)-5-formyltetrahydrofolate(2−)]: CHEBI:57457; formula C20H21N7O7, charge -2; SMILES Nc1nc2c(c(=O)[nH]1)N(C=O)[C@@H](CNc1ccc(C(=O)N[C@@H](CCC(=O)[O-])C(=O)[O-])cc1)CN2
- L-glutamate [L-glutamate(1−)]: CHEBI:29985; formula C5H8NO4, charge -1; SMILES [NH3+][C@@H](CCC(=O)[O-])C(=O)[O-]
- N-formyl-L-glutamate [N-formyl-L-glutamate(2−)]: CHEBI:17684; formula C6H7NO5, charge -2; SMILES O=CN[C@@H](CCC(=O)[O-])C(=O)[O-]
- (6S)-5,6,7,8-tetrahydrofolate [(6S)-5,6,7,8-tetrahydrofolate(2−)]: CHEBI:57453; formula C19H21N7O6, charge -2; SMILES Nc1nc2c(c(=O)[nH]1)N[C@@H](CNc1ccc(C(=O)N[C@@H](CCC(=O)[O-])C(=O)[O-])cc1)CN2
- H(+) [hydron]: CHEBI:15378; formula H, charge 1; SMILES [H+]
Reaction SMILES (left to right): [H]C(=O)N1C2=C(N=C(N)NC2=O)NC[C@@H]1CNC1=CC=C(C(=O)N[C@@H](CCC(=O)[O-])C(=O)[O-])C=C1.[NH3+][C@@H](CCC(=O)[O-])C(=O)[O-]>>[H]C(=O)N[C@@H](CCC(=O)[O-])C(=O)[O-].NC1=NC2=C(N[C@@H](CNC3=CC=C(C(=O)N[C@@H](CCC(=O)[O-])C(=O)[O-])C=C3)CN2)C(=O)N1.[H+]
Status: approved, chemically balanced.

Enzymes curated in Swiss-Prot (5 proteins, 5 organisms):
- Picrophilus torridus (strain ATCC 700027 / DSM 9790 / JCM 10055 / NBRC 100828 / KAW 2/3): PTO1242 (Q6KZM5; experimental; PMID:20952389)
- Streptococcus pyogenes serotype M1: M5005_Spy1772 (Q99XR4; experimental; PMID:20952389)
- Thermoplasma acidophilum (strain ATCC 25905 / DSM 1728 / JCM 9062 / NBRC 15155 / AMRC-C165): Ta1476 (Q9HI69; experimental; PMID:20952389)
- Arabidopsis thaliana (Mouse-ear cress): FTCD-L (Q9SKT4; by similarity)
- Mus musculus (Mouse): Ftcd (Q91XD4)

Literature: PMID:20952389

Enzyme classification: EC 2.1.2.5, glutamate formimidoyltransferase
Cross-references: KEGG R03189
Rhea entry RHEA:23240.
